JMJD7-PLA2G4B (Homo sapiens): relations recorded in KEGG
The pairs below are inferred automatically from reactions and complexes. Any citations are for those, not for the pair itself.

JMJD7-PLA2G4B catalyses a step that follows the step catalysed by ACAA1; ACOT12; ACOT4; AWAT2; CPT1A; CPT1B; CPT1C; CPT2; DLAT; ELOVL6; GCAT; GNPNAT1; LRAT; PIGG; SOAT1.
JMJD7-PLA2G4B catalyses a step that precedes the step catalysed by AACS; AASDHPPT; ACAA1; ACER3; ALDH3A1; ALDH3A2; AWAT2; CPT1A; CPT1B; CPT1C; CPT2; DLAT; ELOVL6; GCAT; LRAT; SOAT1.